An example of a brain-immune system physiological system: the cholinergic anti-inflammatory reflex
Getting nervous about immunity. Keith W. Kelley, et al. Semin Immunol. ;26(5):389-393. PMC4136993, F3

An example of a brain-immune system physiological system: the cholinergic anti-inflammatory reflex. Afferent fibers within the vagus nerve convey information from the intestinal myeloid (such as dendritic cells, DC) and glomus cells to the nucleus of the solitary tract in the brainstem. Following activation of a number of neuronal circuits in medulla, the efferent vagus signals to ganglia in the viscera (e.g., celiac plexus) leading to activation of the splenic nerve. These nerve fibers are noradrenergic, so the release of norepinephrine in the spleen is increased. Norepinephrine stimulates the enzyme choline acetyltransferase (ChAT), an enzyme that is needed for the formation of acetylcholine. Splenic T cells express ChAT, leading to an increase in splenic acetylcholine. This leukocyte-derived neurotransmitter binds to α7-nicotinic acetylcholine receptors (α7nAChR) that are expressed on macrophages, resulting in the inhibition of TNFα synthesis. Note that an intraperitoneal inflammatory stimulus also activates the hypothalamic-pituitary axis, resulting in the release of adrenal glucocorticoids from the adrenal gland. This pathway inhibits dendritic cell and splenic inflammatory responses.
